Exchange/demand reaction in Homo sapiens (part 2 of 2)
Subsystem of Recon 2, a genome-scale metabolic model of Homo sapiens, version 2.04. It holds 742 reactions and 18 genes.

- 133 H2O + 133 ATP + ApoA1 -> 133 ADP + 133 phosphate + 30 L-glutamate(1-) + 16 L-aspartate(1-) + 5 L-asparagine + 23 L-alanine + 19 L-glutamine + 11 Glycine + 16 L-serine + 12 L-threonine + 22 L-lysinium(1+) + 17 L-argininium(1+) + 4 L-methionine + 6 L-histidine + 7 L-tyrosine + 41 L-leucine + 5 L-tryptophan + 8 L-phenylalanine + 10 L-proline + 15 L-valine in the cytosol. Protein degradation, no gene assigned. PMID 17466261. Closed in the default model.
- 420 H2O + 420 ATP + 10 L-glutamate(1-) + 7 L-aspartate(1-) + 3 L-asparagine + 8 L-alanine + 5 L-cysteine + 5 L-glutamine + 5 Glycine + 7 L-serine + 4 L-threonine + 12 L-lysinium(1+) + 3 L-methionine + L-histidine + L-tyrosine + 4 L-isoleucine + 6 L-leucine + L-tryptophan + 9 L-phenylalanine + 3 L-proline + 11 L-valine -> 315 ADP + 315 phosphate + 105 AMP + 105 Diphosphate + Reduced thioredoxin in the cytosol. ADF Protein assembly, encoded by TXN. PMID 14702039, 15164053, 16097034, 1874447, 1998498, 2176490, 2785919, 3170595. Closed in the default model.
- 664 H2O + 664 ATP + 6 L-glutamate(1-) + 12 L-aspartate(1-) + 4 L-asparagine + 11 L-alanine + 3 L-cysteine + 10 L-glutamine + 10 Glycine + 8 L-serine + 12 L-threonine + 11 L-lysinium(1+) + 9 L-argininium(1+) + 4 L-methionine + 3 L-histidine + 2 L-tyrosine + 9 L-isoleucine + 15 L-leucine + 2 L-tryptophan + 6 L-phenylalanine + 12 L-proline + 17 L-valine -> 498 ADP + 498 phosphate + 166 AMP + 166 Diphosphate + Reduced thioredoxin in the cytosol. MTRX Protein assembly, encoded by TXN2. PMID 10591208, 12032145, 12080052, 15461802, 15489334, 16195549. Closed in the default model.
- 1400 H2O + 1400 ATP + 15 L-glutamate(1-) + 26 L-aspartate(1-) + 12 L-asparagine + 22 L-alanine + 6 L-cysteine + 14 L-glutamine + 18 Glycine + 31 L-serine + 25 L-threonine + 18 L-lysinium(1+) + 12 L-argininium(1+) + 8 L-methionine + 9 L-histidine + 13 L-tyrosine + 12 L-isoleucine + 39 L-leucine + 7 L-tryptophan + 20 L-phenylalanine + 15 L-proline + 28 L-valine -> 1050 ADP + 1050 phosphate + 350 AMP + 350 Diphosphate + primed glycogenin (glycogenin-8[1,4-Glc]) in the cytosol. glycogenin  Protein assembly, encoded by GYG2 or GYG1. PMID 10395894, 10721716, 15489334, 8602861, 8661012. Closed in the default model.
- 175 H2O + 175 ATP + primed glycogenin (glycogenin-8[1,4-Glc]) -> 175 ADP + 175 phosphate + 15 L-glutamate(1-) + 26 L-aspartate(1-) + 12 L-asparagine + 22 L-alanine + 6 L-cysteine + 14 L-glutamine + 18 Glycine + 31 L-serine + 25 L-threonine + 18 L-lysinium(1+) + 12 L-argininium(1+) + 8 L-methionine + 9 L-histidine + 13 L-tyrosine + 12 L-isoleucine + 39 L-leucine + 7 L-tryptophan + 20 L-phenylalanine + 15 L-proline + 28 L-valine in the cytosol. Protein degradation, no gene assigned. PMID 10395894, 10721716, 15489334, 8602861, 8661012. Closed in the default model.
- 20.6508 H2O [cytosol] + 20.7045 ATP [cytosol] + 0.385872 L-glutamate(1-) [cytosol] + 0.352607 L-aspartate(1-) [cytosol] + 0.036117 GTP [cytosol] + 0.279425 L-asparagine [cytosol] + 0.505626 L-alanine [cytosol] + 0.046571 L-cysteine [cytosol] + 0.325996 L-glutamine [cytosol] + 0.538891 Glycine [cytosol] + 0.392525 L-serine [cytosol] + 0.31269 L-threonine [cytosol] + 0.592114 L-lysinium(1+) [cytosol] + 0.35926 L-argininium(1+) [cytosol] + 0.153018 L-methionine [cytosol] + 0.023315 1-phosphatidyl-1D-myo-inositol(1-) [cytosol] + 0.039036 CTP [cytosol] + 0.154463 Phosphatidylcholine [cytosol] + 0.055374 phosphatidylethanolamine [cytosol] + 0.020401 cholesterol [cytosol] + 0.002914 phosphatidylglycerol(1-) [cytosol] + 0.011658 cardiolipin [cytosol] + 0.053446 UTP [cytosol] + 0.009898 dGTP [nucleus] + 0.009442 dCTP [nucleus] + 0.013183 dATP [nucleus] + 0.013091 dTTP [nucleus] + 0.275194 D-Glucose 6-phosphate [cytosol] + 0.126406 L-histidine [cytosol] + 0.159671 L-tyrosine [cytosol] + 0.286078 L-isoleucine [cytosol] + 0.545544 L-leucine [cytosol] + 0.013306 L-tryptophan [cytosol] + 0.259466 L-phenylalanine [cytosol] + 0.412484 L-proline [cytosol] + 0.005829 phosphatidylserine [cytosol] + 0.017486 sphingomyelin betaine [cytosol] + 0.352607 L-valine [cytosol] -> 20.6508 ADP [cytosol] + 20.6508 H+ [cytosol] + 20.6508 phosphate [cytosol]. Generic human biomass reaction, no gene assigned.
- 348 H2O + 9 L-glutamate(1-) + 13 L-aspartate(1-) + 348 ATP + 3 L-alanine + 3 Glycine + 7 L-lysinium(1+) + L-argininium(1+) + L-asparagine + L-cysteine + 3 L-serine + 3 L-glutamine + 8 L-isoleucine + 10 L-leucine + 5 L-proline + 3 L-phenylalanine + 4 L-tyrosine + 6 L-valine + 5 L-methionine + L-histidine + L-threonine -> 261 ADP + 261 phosphate + 87 AMP + 87 Diphosphate + mitoApo-ACP in the mitochondrion. ACP Protein assembly, encoded by NDUFAB1. PMID 10049700, 10574970, 11389679, 11557028, 11564694, 12824232, 12930836, 14574404, 16288981, 911815. Closed in the default model.
- 43 H2O + 43 ATP + mitoApo-ACP -> 9 L-glutamate(1-) + 13 L-aspartate(1-) + 43 ADP + 43 phosphate + 3 L-alanine + 3 Glycine + 7 L-lysinium(1+) + L-argininium(1+) + L-asparagine + L-cysteine + 3 L-serine + 3 L-glutamine + 8 L-isoleucine + 10 L-leucine + 5 L-proline + 3 L-phenylalanine + 4 L-tyrosine + 6 L-valine + 5 L-methionine + L-histidine + L-threonine in the mitochondrion. Protein degradation, no gene assigned. PMID 17466261. Closed in the default model.
Boundary reactions, nucleus, leaves the system: 13-cis-oxo-retinoic acid; 13-cis-retinoate; dATP; dCTP; dGTP; dTTP; 4 hydroxy retinoic acid; 4-oxo-retinoic acid; calcitriol; 4-Aminobutanoate.
Boundary reactions, lysosome, leaves the system: protein-linked asparagine residue (N-glycosylation site); protein-linked serine or threonine residue (O-glycosylation site); protein-linked serine residue (glycosaminoglycan attachment site).
Boundary reactions, cytosol, leaves the system: (+)-alpha-tocopherol; alpha-tocotrienol; beta-tocopherol; 2-keto-3-deoxy-D-glycero-D-galactononic acid; Melanin; spermine(4+); gamma-tocopherol; L-citrulline; Taurine; L-cystine; anthranilate; Biotin; Folate; Nicotinamide; (R)-Pantothenate.
Boundary reactions, Golgi apparatus, leaves the system: Core 5; Core 7; Core 8; disialyl-T antigen; GlcNAc-alpha-1,4-Core 2; ((N-acetyl-D-glucosaminyl)5-(alpha-D-mannosyl)2-beta-D-mannosyl-diacetylchitobiosyl)-L-asparagine (protein); sialyl-Tn antigen.
Boundary reactions, mitochondrion, leaves the system: dATP; dCTP; dGTP; dTTP; trans-4-hydroxy-L-proline.
Boundary reactions, endoplasmic reticulum, leaves the system: deacylated-(phosphoethanolaminyl-dimannosyl),(phosphoethanolaminyl)-mannosyl-glucosaminyl-acylphosphatidylinositol; deacylated-glycophosphatidylinositol (GPI)-anchored protein; O-phosphonatoethanaminium(1-); glycophosphatidylinositol (GPI) signal sequence (C-terminal peptide); M3Gacpail Prot Heparan Sulfate; ({[(mannosyl),(phosphoethanolaminyl)]-dimannosyl},{phosphoethanolaminyl})-mannosyl-glucosaminyl-acylphosphatidylinositol-Protein (M4B); 5(S)-HPETE(1-); phosphatidylethanolamine; Palmitoyl-CoA (n-C16:0CoA).
Boundary reactions, Golgi apparatus, both ways: T antigen (core 1).
Boundary reactions, extracellular space, both ways: 10-Formyltetrahydrofolate; 10-formyltetrahydrofolate-[Glu](5); 10-formyltetrahydrofolate-[Glu](6); 10-formyltetrahydrofolate-[Glu](7); fatty acid 11-cis-retinol; 13-cis-retinoyl glucuronide; 1 acyl phosphoglycerol; 1-methylnicotinamide; 24R,25-Dihyoxyvitamin D2; (24R)-24,25-dihydroxycalciol; 2-hydroxy-4-nitrophenolate; 25-Hydroxyvitamin D2; calcidiol; 2-Hydroxybutyrate; 2-methylcitrate(3-); 3,4-Dihydroxyphenylethyleneglycol; L-dopa; 3',5'-cyclic GMP(1-); (S)-3-aminoisobutyric acid; D-3-Amino-isobutanoate; 3-Methylimidazoleacetic acid; 4-Aminobutanoate; 4 hydroxy debrisoquine; 4-hydroxyphenylacetate; 4-methylpentanal; 4 hydroxy tolbutamide; 4-nitrophenolate; 4-Nitrophenyl sulfate; 4-pyridoxate; 17beta-hydroxy-5alpha-androstan-3-one; 5alpha-Dihydrotestosterone glucuronide; 5alpha-Dihydrotestosterone sulfate; pentaglutamyl folate (DHF); 5-formyltetrahydrofolate(2-); 5 hydroxy omeprazole; 5-hydroxy-L-tryptophan; pentaglutamyl folate (THF); hexaglutamyl folate (DHF); 6 beta hydroxy testosterone; hexaglutamyl folate (THF); heptaglutamyl folate (DHF); heptaglutamyl folate (THF); fatty acid 9-cis-retinol; L-arabinitol; acetate; acetoacetate; acetaldehyde; Acetone; Type IIIA glycolipid; Type IIIAb; N-acetyl-D-glucosamine; acetylcholine; sialyl (1,3) sialyl (2,6) galactosylgloboside; sialyl (2,3) sialyl (2,6) galactosylgloboside; 3',8'-LD1; disialyl galactosylgloboside; VI3NeuAc-nLc6Cer; Adenine; ADP; ADP-D-ribose 2'-phosphate(4-); ADPribose; adrenic acid; Adrenaline; aflatoxin B1; 3alpha-hydroxy-5beta-androstan-17-one 3-glucosiduronic acid; 1-alkyl 2-lysoglycerol 3-phosphocholine; 2-Oxoglutarate; beta-alanine; D-alanine; L-alanine; aldosterone; AMP; androsterone; androsterone 3-glucosiduronic acid; antipyrine; alpha-pinene oxide; (+)-alpha-pinene; (20S)-20-hydroxypregn-4-en-3-one; Aquacob(III)alamin; L-arabinose; arachidonate; L-argininium(1+); L-ascorbate; L-asparagine; D-aspartate(1-); L-aspartate(1-); ATP; (+)-alpha-tocopherol; alpha-tocotrienol; (R)-3-hydroxybutyrate; bis(beta-glucosyluronate)bilirubin; mono(glucosyluronic acid)bilirubin(2-); bilirubin(2-); Biocytin; Biotin; butyrate; beta-tocopherol; benzoate; calcium(2+); 3',5'-cyclic AMP(1-); beta-carotene; (-)-trans-carveol; Calcitroic acid (D3); L-cysteinylglycine; cholesterol; chitin; Citrate; clupanodonic acid; CMP; carbon monoxide; carbon dioxide; Coumarin; 2H-1-Benzopyran-2-one; creatine; ceramide 1-phosphate(2-); cortisol; corticosterone; cervonic acid, C22:6 n-3; cytosine; chondroitin sulfate A (GalNAc4S-GlcA) proteoglycan; chondroitin sulfate B / dermatan sulfate (IdoA2S-GalNAc4S) proteoglycan; chondroitin sulfate C (GalNAc6S-GlcA) proteoglycan; chondroitin sulfate D (GlcNAc6S-GlcA2S) proteoglycan; chondroitin sulfate E (GalNAc4,6diS-GlcA) proteoglycan; hydrogen cyanide; docosa-4,7,10,13,16-pentaenoic acid; Debrisoquine c; glycochenodeoxycholate; 3beta-hydroxyandrost-5-en-17-one 3-sulfate(1-); 7,8-Dihydrofolate; Digalactosylceramidesulfate; dihomo-gamma-linolenic acid (n-6); demethylated antipyrine; 2,6 dimethylheptanoyl carnitine; dopaminium(1+); dopamine 3-O-sulfate; 2-deoxy-D-ribose; Deoxyuridine; aflatoxin B1 exo-8,9-epoxide; Ebastine c; hydroxylated ebastine; eicosatetranoic acid; elaidate; Estradiol c; 17beta-estradiol 3-glucosiduronic acid; 16-Glucuronide-estriol; estrone 3-glucosiduronic acid; estrone 3-sulfate(1-); ethanol; Fe2+; Fe3+.
Boundary reactions, extracellular space, both ways: Formate; D-Fructose; III3Fuc-nLc6Cer; Lea glycolipid; (Gal)2 (GalNAc)1 (Glc)1 (GlcNAc)1 (LFuc)2 (Cer)1; IV3-a-NeuAc,III3-a-Fuc-nLc4Cer; IV3-a-Neu5Ac,III4-a-Fuc-Lc4Cer; Ley glycolipid; V3Fuc,III3Fuc-nLc6Cer; (Gal)4 (Glc)1 (GlcNAc)3 (LFuc)3 (Cer)1; (Gal)3 (Glc)1 (GlcNAc)2 (LFuc)3 (Cer)1; Leb glycolipid; Lacto-N-fucopentaosyl III ceramide; (Gal)3 (Glc)1 (GlcNAc)1 (LFuc)2 (Cer)1; fucosyl galactosylgloboside; L-fucose; Gal-GlcNAc-Gal globoside; (Gal)3 (Glc)1 (GlcNAc)1 (LFuc)1 (Cer)1; (Gal)4 (Glc)1 (GlcNAc)2 (LFuc)1 (Cer)1; (Gal)6 (Glc)1 (GlcNAc)3 (LFuc)2 (Cer)1; Gal-Gal-Gal-Gal-Gal-Glc-Cer; globoside; glycocholate; GD1beta; GD1c; GDP; D-glucose; L-glutamine; 5-L-Glutamyl-L-alanine; L-glutamate(1-); glycine betaine; (S)-Glycerate; glycogen, structure 2 (glycogenin-1,6-{7[1,4-Glc], 4[1,4-Glc]}); glycogen, structure 4 (glycogenin-1,6-{2[1,4-Glc], [1,4-Glc]}); glycogen, structure 5 (glycogenin-2[1,4-Glc]); GMP; GP1c; GP1c alpha; GQ1b; GQ1balpha; GT1a; Oxidized glutathione; Reduced glutathione; GTP; Guanine; proton; Water; Hydrogen peroxide; hyaluronan; hyaluronan biosynthesis, precursor 1; Bicarbonate; umbelliferone; Hexadecanoate (n-C16:0); 4,17 dihydroxy estradiol; cerotate; histamium; L-homoserine; margarate; heparan sulfate proteoglycan; 6 alpha hydroxy taxol/ 6 alpha hydroxy paclitaxel; Hypoxanthine; iodide; IDP(3-); L-isoleucine; IMP; myo-inositol; potassium; keratan sulfate I; keratan sulfate I, degradation product 1; keratan sulfate II (core 2-linked); keratan sulfate II (core 4-linked); (R)-lactate; (S)-lactate; Lactose; L-cystine; leukotriene A4(1-); leukotriene B4(1-); leukotriene C4(2-); Leukotriene D4; leukotriene E4(1-); leukotriene F4; L-leucine; lignocerate; limonene; Lipoate; linoelaidic acid (all trans C18:2); linoleate; alpha-linolenate; gamma-linolenate; L-lysinium(1+); maltotriose; methanol; Metanephrine; 3-mercaptolactate-cysteine disulfide; L-methionine; methylglyoxal; N-Acetyl-beta-D-glucosaminyl-1,2-alpha-D-mannosyl-1,3-(N-acetyl-beta-D-glucosaminyl-1,2-alpha-D-mannosyl-1,6)-(N-acetyl-beta-D-glucosaminyl-1,4)-beta-D-mannosyl-1,4-N-acetyl-beta-D-glucosaminyl-R; Nicotinate; Nicotinamide adenine dinucleotide; Nicotinamide adenine dinucleotide phosphate; Nicotinamide; Ammonium; Nifedipine c; Nitric oxide; naphthalene; Norepinephrine; Sulfate derivative of norepinephrine; nervonate; superoxide; 9-O-Acetylated GD3; 9-O-Acetylated GT3; octadecenoate (n-C18:1); Omeprazole c; naphthalene epoxide; Ornithine; oxalate(2-); 1-alkyl 2-acteylglycerol 3-phosphocholine; Phosphatidylcholine; Peptidyl-L-lysine; perillyl alcohol; phosphatidylglycerol(1-); (2S)-4-carbamoyl-2-(2-phenylacetamido)butanoate; phylloquinone; phytanate; hydrogenphosphate; (R)-Pantothenate; propionate; progesterone; D-proline; L-proline; prostaglandin D2(1-); prostaglandin E1(1-); prostaglandin E2(1-); prostaglandin F2alpha(1-); phosphatidylserine; pentadecanoate; pyruvate; D-ribitol; fatty acid retinol; All-trans-Retinol; 9-cis-retinol; 11-cis-retinol; all-trans-retinoate; retinoyl glucuronide; R total; R total 2 position; R total 3 position; PA6; de-Fuc form of PA6; Sarcosine.
Boundary reactions, extracellular space, both ways: selenate; D-serine; L-serine; (S)-3-sulfonatolactate(2-); sulfate; sphingosylphosphorylcholine; (2S,3R)-2-azaniumyl-3-hydroxyoctadecyl phosphate; sphingosine 1-phosphate(1-); serotonin(1+); starch, structure 1 (1,6-{7[1,4-Glc], 4[1,4-Glc]}); starch, structure 2 (1,6-{2[1,4-Glc], [1,4-Glc]}); stearidonic acid C18:4, n-3; Succinate; Sucrose; triglyceride; D-tagatose; Taurine; paclitaxel; taurocholate; thiocyanate; taurochenodeoxycholate; tetracosahexaenoic acid, n-3; tetracosapentaenoic acid, n-3; tetracosapentaenoic acid, n-6; tetracosatetraenoic acid n-6; 5,6,7,8-Tetrahydrofolate; Thiamin monophosphate; thiamine(1+) triphosphate(4-); L-threonine; Thymine; Thymidine; L-thyroxine; timnodonic acid C20:5, n-3; Tolbutamide c; Trehalose; 3,3',5-triiodo-L-thyronine; Triiodothyronine sulfate; L-tryptophan; testosterone; testosterone 3-glucosiduronic acid; testosterone sulfate; thiosulfate(2-); thromboxane A2(1-); Tyramine O-sulfate; Tyr-194 of apo-glycogenin protein (primer for glycogen synthesis); L-tyrosine; UDP; UMP; uracil; Urate; Urea; Uridine; UTP; trans-vaccenate; L-valine; vitamin D2; omega hydroxy dodecanoate (n-C12:0); omega hydroxy hexadecanoate (n-C16:0); w hydroxy testosterone; omega hydroxy tetradecanoate (n-C14:0); cholesterol ester; cholesterol ester; (24S)-7alpha,24-dihydroxycholesterol; 7alpha,25-dihydroxycholesterol; 7alpha,26-dihydroxycholesterol; aldehydo-D-xylose; gamma-tocopherol; 4-Aminobutanal; N-acetyl-D-mannosamine; 7,8-dihydroneopterin 3'-triphosphate(4-); CTP; dGMP; dGTP; glycerone; Dihydroxyacetone phosphate; dTMP; dTTP; Flavin adenine dinucleotide oxidized; formaldehyde; D-Glucose 1-phosphate; Isomaltose; hydrosulfide; 4-nitrophenyl phosphate(2-); Dihydroneopterin; 3-Keto-beta-D-galactose; Lactose-6P; Galactosylglycerol; 3-Ketolactose; gamma-Glutamyl-beta-cyanoalanine; UroporphyrinogenI; CoproporphyrinogenI; gamma-Glutamyl-3-aminopropiononitrile; GM2-pool; GM1-pool; ITP(3-); Orotate; 5-Phospho-alpha-D-ribose 1-diphosphate; Putrescine; Pyridoxal 5'-phosphate; Spermidine; UDPglucose; Nitrite; Sulfite; spermine(4+); prostaglandin H2(1-); prostaglandin I2(1-); Diphosphate; CDP; dTDP; L-3-Cyanoalanine; Albumin; Antichymotrypsin; Antitrypsin; ApoA1; L-citrulline; Lepidimoide; Xanthurenic acid; Fibrinogen; Haptoglobin; Plasminogen; Prothrombin; ApoTransferin; Chitobiose; chenodeoxycholate; taurolithocholate; glycolithocholate; tauroursodeoxycholate; glycoursodeoxycholate; sulfochenodeoxycholate; GM4-pool; caprate; laurate; glutathionyl-leuc4; S-glutathionyl-2-4-dinitrobenzene; S-glutathionyl-ethacrynic-acid; Zinc; lithocholate; ursodeoxycholate; sulfoglycolithocholate(2-); 2-[(4R)-4-[(1S,2S,5R,7R,10R,11S,14R,15R)-2,15-dimethyl-5-(sulfonatooxy)tetracyclo[8.7.0.0^{2,7}.0^{11,15}]heptadecan-14-yl]pentanamido]ethane-1-sulfonate; reverse-triiodthyronine; thromboxane-b2; 20-hydroxy-arachidonate; prostaglandin A1(1-); prostaglandin-a2; prostaglandin-b1; prostaglandin-b2; prostaglandin C1(1-); prostaglandin-c2; prostaglandin-d1.
Boundary reactions, extracellular space, both ways: prostaglandin-d3; prostaglandin-e3; prostaglandin-f1alpha; prostaglandin-f2beta; prostaglandin-g2; Malonyl-CoA; arachidyl coenzyme A; Coenzyme A; 3-oxodocosanoyl-CoA; spermine monoaldehyde; spermidine monoaldehyde 2; spermidine dialdehyde; hypothiocyanite; spermine dialdehyde; spermidine monoaldehyde 1; Maltotetraose; maltopentaose; Maltohexaose; beta-casomorphin; beta-casomorphin (1-6); neocasomorphin; neocasomorphin (1-5); apelin-13; apelin (1-12); maltoheptaose; maltodecaose; maltononaose; cyanosulfurous acid anion; Cyanate; 2',3'-cyclic UMP(1-); 3'-UMP(2-); kinetensin; kinetensin 1-7; kinetensin 1-8; neuromedin N; neuromedin N (1-4); kinetensin 1-3; kinetensin 4-8; N-acetyl-seryl-aspartyl-lysyl-proline; N-acetyl-seryl-aspartate; lysyl-proline; hypochlorous acid; nitryl chloride; gama-CEHC-glucuronide; D-glucuronate; gama-carboxyethyl-hydroxychroman; UDP-D-galactose(2-); N-acylsphingosine; D-galactosyl-N-acylsphingosine; alloxan; CDP-ethanolamine(1-); 1,2-Diacyl-sn-glycerol (didodecanoyl, n-C12:0); alpha-CEHC-glucuronide; 3'-carboxy-alpha-chromanol; 12(S)-HPETE(1-); (5Z,9E,14Z)-(8xi,11R,12S)-11,12-epoxy-8-hydroxyicosa-5,9,14-trienoate; 3-hydroxy butyryl carnitine; 3-hydroxydodecanoylcarnitine; 3-hydroxydecanoylcarnitine; 3-hydroxyhexadecenoylcarnitine; 3-hydroxyhexadecanoylcarnitine; 3-hydroxy-isovaleryl carnitine; 3-hydroxyoctadecadienoylcarnitine; 3-hydroxyoctadecanoyl carnitine; 3-hydroxy-octadecenoyl carnitine; 3-hydroxy-tetradecanoyl carnitine; 3-hydroxy tetradecenoyl-7-carnitine; 3-hydroxy trans7,10-hexadecadienoyl carnitine; 3-hydroxy trans5,8tetradecadienoyl carnitine; decenoyl carnitine; decanoyl carnitine; sebacoyl carnitine; dodecanedioyl carnitine; Hexadecanedioic acid mono-L-carnitine ester; malonyl carnitine; butyryl carnitine; succinyl carnitine; tiglyl carnitine; glutaryl carnitine; hexanoyl carnitine; adipoyl carnitine; octenoyl carnitine; octanoyl carnitine; suberyl carnitine; dodecenoyl carnitine; lauroyl carnitine; decadienoyl carnitine; docosenoic acid (C22:1); Behenic acid; docosanedioicacid; isovaleryl carnitine; myristoyl carnitine; tetradecadienoyl carnitine; tetradecenoyl carnitine; beta-glucans; deoxycholic acid; beta glucan-glycocholate complex; beta glucan-taurocholic acid complex; beta glucan-taurodeoxycholic acid complex; gums; guar gum-deoxyxholic acid complex; guar gum-glycocholate complex; guar gum-taurocholic acid complex; pectins; pectin-deoxycholic acid complex; pectin-glycocholate complex; pectin-taurocholic acid complex; psyllium; psillium-glycocholic acid complex; psyllium-taurocholic acid complex; psyllium-taurodeoxycholic acid complex; Taurodeoxycholic acid; cysteaminium; Dephospho-CoA; FMN; Hypotaurine; hydroxide ion; Pantetheine 4'-phosphate; pantetheine; 3-(4-hydroxyphenyl)pyruvate; 3-methyl-2-oxobutanoate; 3-methyl-2-oxopentanoate; 4-methyl-2-oxopentanoate; 5-Methylthioadenosine; 5-oxoprolinate; S-Adenosyl-L-homocysteine; 5-Amino-1-(5-Phospho-D-ribosyl)imidazole-4-carboxamide; anthranilate; N-Carbamoyl-L-aspartate; (S)-malate(2-); L-iduronate.
Boundary reactions, extracellular space, enters the system: 5-Methyltetrahydrofolate; Adenosine; arachidate; Choline; Cholate; Chloride; L-Carnitine; L-cysteine; Cytidine; 2-deoxyadenosine; diglyceride; Deoxycytidine; Deoxyguanosine; dehydroascorbide(1-); Deoxyinosine; Folate; D-Galactose; D-Glucosamine; Glycine; Glycerol; Guanosine; Hexadecenoate (n-C16:1); L-histidine; Inosine; lysophosphatidylcholine; monoacylglycerol 2; Maltose; D-Mannose; Sodium; O2; octadecanoate (n-C18:0); octanoate (n-C8:0); phosphatidylethanolamine; L-phenylalanine; Protoheme; Pyridoxamine; Pyridoxal; Pyridoxine; D-ribose; Riboflavin; Thiamin; tetradecanoate (n-C14:0); calciol; xylitol; trans-4-hydroxy-L-proline; Adenosylcobalamin; D-Alanyl-D-alanine; carnosine; Glycyl-glycine; Glycylleucine; Glycylphenylalanine; Glycylproline; Glycylsarcosine; Leucylglycine; Leucylleucine; L-Prolinylglycine; D-glucitol; ubiquinone-10.
Boundary reactions, endoplasmic reticulum, both ways: glycophosphatidylinositol (GPI)-anchored protein precursor.
Boundary reactions, extracellular space, leaves the system: S-Sulfo-L-cysteine; Ubiquinol-10.
Boundary reactions, cytosol, both ways: 5(S)-HPETE(1-).